Caption: Fumarate accumulation, HIF-1α regulation, and glycolysis in renal cells with increased intracellular glucose. The reduced pAMPK enhances NOX4 leading to increased H2O2, which reduces fumarate hydratase (FH) levels and then leads to fumarate accumulation. Both increased H2O2 and fumarate contribute to ER stress and thereafter apoptosis. The increased fumarate suppresses HIF-PHD activity resulting in HIF-1α accumulation, which drives the metabolic flux to the glycolytic pathway (eg, through increased LDH) while suppresses oxidative phosphorylation (eg, through reduced PDK and increased PDH) and reduces mitochondrial HIF-1α also increases levels of glucose transport proteins (eg, GLUT1 and GLUT4) and growth factors (eg, VEGF and TGF-β). Abbreviations: ADP, adenosine diphosphate; G-6-P, glucose 6-phosphate; GLUT1/GLUT4, glucose transporters; LDH, lactate dehydrogenase; PDK, pyruvate dehydrogenase kinase; PHD, prolyl hydroxylase; TGF-β, transforming growth factor β; VEGF, vascular endothelial growth factor.
Paper: The Warburg Effect in Diabetic Kidney Disease. Guanshi Zhang, et al. Semin Nephrol. ;38(2):111-120. PMC5973839, Figure 3
Pathway figure: Fumarate accumulation, HIF-1A regulation, and glycolysis in renal cells with increased intracellular glucose
